Organism: Homo sapiens

Regulation collected from pathway and interaction resources:
- EPHA2 (Ephrin type-A receptor 2) inhibits [this gene product] [HPRD, PhosphoPoint, PhosphoSite, REACH, SIGNOR, iPTMnet, phosphoELM; PMID 16236711, 18036336]
- EFNA2 (Ephrin-A2) acts on [this gene product] [Cellinker; PMID 16236711]
- MPDZ (Multiple PDZ domain protein) acts on [this gene product] [Cellinker, Wang; PMID 24665401]
- PRKCA (Protein kinase C alpha type) acts on [this gene product] [PhosphoSite, iPTMnet; PMID 18786529]
- SHBG (Sex hormone-binding globulin) acts on [this gene product] [CellTalkDB, EMBRACE, Fantom5, HPRD, Ramilowski2015, iTALK; PMID 15862967]
- TJP1 (Tight junction protein 1) acts on [this gene product] [Cellinker, HPRD, Wang; PMID 10601346]
- TJP2 (Tight junction protein 2) acts on [this gene product] [Cellinker, Wang; PMID 10601346]
- TJP3 (Tight junction protein ZO-3) acts on [this gene product] [Cellinker, Wang; PMID 10601346]
- WNK4 (Serine/threonine-protein kinase WNK4) acts on [this gene product] [ACSN, HPRD, PhosphoPoint; PMID 15070779]
- Signalling regulators without a cited paper, each activates [this gene product]: WNK1 [Wang]
- ESR1 (Estrogen receptor) induces transcription of [this gene product] [DoRothEA-A, HTRI, HTRIdb, PAZAR, ReMap, DoRothEA confidence A; PMID 20034404]
- TFAP4 (Transcription factor AP-4) induces transcription of [this gene product] [NTNU.Curated; PMID 23752226]
- TWIST1 (Twist-related protein 1) represses transcription of [this gene product] [ExTRI, NTNU.Curated; PMID 22668877]
- ZEB2 (Zinc finger E-box-binding homeobox 2) represses transcription of [this gene product] [NTNU.Curated; PMID 19424592]
- Phosphorylation at Ser194 by PRKCA [PhosphoSite]
- Phosphorylation at Tyr208 by EPHA2 [KEA, PhosphoSite, REACH, SIGNOR, phosphoELM; PMID 16236711, 18036336]

Intercellular roles and location: adhesion, cell adhesion, cell surface, intracellular, ion channel, plasma membrane, tight junction, transmembrane, transporter

Target: CLDN4
Identifier: O14493
Protein name: Claudin-4